Reaction: ATP + 2 L-methionine = ADP + Met-Met + phosphate
Not balanced or not checked.
Compounds:
- ATP (MNXM3; chebi:30616), C10H12N5O13P3, charge -4, SMILES NC1=NC=NC2=C1N=CN2[C@@H]1O[C@H](COP(=O)([O-])OP(=O)([O-])OP(=O)([O-])[O-])[C@@H](O)[C@H]1O
- L-methionine (MNXM738804; chebi:57844), C5H11NO2S, charge 0, SMILES CSCC[C@H]([NH3+])C(=O)[O-]
- ADP (MNXM40333; chebi:456216), C10H12N5O10P2, charge -3, SMILES NC1=NC=NC2=C1N=CN2[C@@H]1O[C@H](COP(=O)([O-])OP(=O)([O-])[O-])[C@@H](O)[C@H]1O
- Met-Met (MNXM732134; seedM:cpd15615)
- phosphate (MNXM9; chebi:43474), HO4P, charge -2, SMILES [H]OP(=O)([O-])[O-]

The same reaction in each source database:
- ModelSEED: ATP + 2 L-Methionine = ADP + Phosphate + H+ + Met-Met

Names: L-amino acid ligase (met-met); LAAL23

Source identifiers: ModelSEED rxn09912
MetaNetX MNXR145364
